L-asparagine biosynthesis in Shigella boydii serotype 18 (strain CDC 3083-94 / BS512)

Class: Amino-acid biosynthesis

Sub-pathway: L-asparagine from L-aspartate (ammonia route)
Step 1 of 1: Aspartate--ammonia ligase, gene asnA (SbBS512_E4177), UniProt B2TUN1, EC 6.3.1.1
  L-aspartate + NH4(+) + ATP = L-asparagine + AMP + diphosphate + H(+) [RHEA:11372]
  Location: Cytoplasm
  Evidence for the pathway: by sequence model
